# UbiA prenyltransferase domain-containing protein 1 (gene UBIAD1, UniProt Q9Y5Z9, HMDBP14626); also called Transitional epithelial response protein 1

Organism: Homo sapiens
EC: 2.5.1.-, 2.5.1.39
Specific function: Prenyltransferase that mediates the formation of menaquinone-4 (MK-4) and coenzyme Q10. MK-4 is a vitamin K2 isoform present at high concentrations in the brain, kidney and pancreas, and is required for endothelial cell development. Mediates the conversion of phylloquinone (PK) into MK-4, probably by cleaving the side chain of phylloquinone (PK) to release 2-methyl-1,4-naphthoquinone (menadione; K3) and then prenylating it with geranylgeranyl pyrophosphate (GGPP) to form MK-4. Also plays a role in cardiovascular development independently of MK-4 biosynthesis, by acting as a coenzyme Q10 biosynthetic enzyme: coenzyme Q10, also named ubiquinone, plays an important antioxidant role in the cardiovascular system. Mediates biosynthesis of coenzyme Q10 in the Golgi membrane, leading to protect cardiovascular tissues from NOS3/eNOS-dependent oxidative stress.
Domains: UbiA (PF01040)

## Associated metabolites
vitamin K2

## Pathways
menaquinone biosynthesis; ubiquinone biosynthesis

## Gene Ontology
Biological process: vitamin K metabolic process; ubiquinone biosynthetic process via 3,4-dihydroxy-5-polyprenylbenzoate; menaquinone biosynthetic process; vitamin K biosynthetic process; ubiquinone biosynthetic process
Cellular component: endoplasmic reticulum membrane; membrane; integral to Golgi membrane; nucleus; endoplasmic reticulum; cytoplasm; mitochondrial membrane
Molecular function: antioxidant activity; prenyltransferase activity

## References
PMID 15489334, PMID 16710414, PMID 19413330, PMID 16303743, PMID 22223895, PMID 11314041, PMID 12497587, PMID 20953171, PMID 23374346, PMID 17668063, PMID 18176953, PMID 19429578, PMID 19649163, PMID 20489584, PMID 23169578